PEX26: pathway-derived functional interactions
Reactome functional interaction network. Organism: Homo sapiens.

- PEX26 is functionally linked, without direction, to [same complex, shared input] PEX10, PEX12, PEX13, PEX14, PEX19, PEX2, PEX3, PEX5, PEX7, RPS27A, UBA52, UBB, UBC, ZFAND6.
- PEX26 is functionally linked, without direction, to [same complex] PEX1, PEX6.